Organism: Homo sapiens
Location: Nucleus
General function: Involved in protein binding
Specific function: Probable transcription factor. May play a role in myeloid maturation and in the development and/or maintenance of other differentiated tissues. Probable substrate-recognition component of an E3 ubiquitin-protein ligase complex which mediates the ubiquitination and subsequent proteasomal degradation of target proteins
Domains: zf-C2H2 (PF00096), BTB (PF00651)

## Associated metabolites
Zinc

## Gene Ontology
Component: intracellular; cell part
Function: cation binding; nucleic acid binding; protein binding; zinc ion binding; transition metal ion binding; binding; metal ion binding; ion binding

## References
PMID 15489334, PMID 8384553, PMID 10500192, PMID 8387545, PMID 10572087, PMID 11161217, PMID 14528312, PMID 9770450, PMID 10537309, PMID 18611983

Protein: Zinc finger and BTB domain-containing protein 16 (gene ZBTB16, UniProt Q05516, HMDBP10907, locus 11q23.1); also called Promyelocytic leukemia zinc finger protein, Zinc finger protein 145, Zinc finger protein PLZF